Relations of Homo sapiens PI4K2B in Comparative Toxicogenomics Database, through Pathway Commons
This database curates links between chemicals and genes. Its gene-to-gene pairs are inferred by rule, often only because both genes are linked to the same chemical, so the cited papers may not show a direct effect.

PI4K2B has its expression controlled by NOG [PMID 27188386]; PPARA [PMID 19710929].
PI4K2B is affected by 2,3,7,8-tetrachlorodibenzodioxine [PMID 21570461, 22574217]; CGP 52608 [PMID 28238834]; FR900359 [PMID 37730182]; Resveratrol [PMID 23557933]; Rosiglitazone [PMID 25572481]; aflatoxin B1 [PMID 20106945]; aflatoxin M1 [PMID 30928695]; aristolochic acid A [PMID 33212167]; atrazine [PMID 22378314]; benzo[a]pyrene [PMID 22228805, 32234424]; bisphenol A [PMID 31601247]; caffeine [PMID 35688186]; cisplatin [PMID 27594783]; cobalt dichloride [PMID 19320972]; copper(II) sulfate [PMID 19549813]; cyclosporin A [PMID 20106945]; dicrotophos [PMID 28302478]; disodium selenite [PMID 18175754]; dorsomorphin [PMID 27188386]; fulvestrant [PMID 31601247]; paracetamol [PMID 22230336, 33387578]; perfluorooctane-1-sulfonic acid [PMID 27153767]; pirinixic acid [PMID 19710929]; testosterone [PMID 33359661]; urethane [PMID 28818685].
PI4K2B is affected by valproic acid [PMID 20546886, 24383497, 26272509, 27188386].
PI4K2B is in a complex with RORA.